Pathway figure: New Amino Acid Schiff Bases as Anticancer Agents via Potential Mitochondrial Complex I-Associated Hexokinase Inhibition and Targeting AMP-Protein Kinases/mTOR Signaling Pathway
Paper: New Amino Acid Schiff Bases as Anticancer Agents via Potential Mitochondrial Complex I-Associated Hexokinase Inhibition and Targeting AMP-Protein Kinases/mTOR Signaling Pathway. Ahmed A. Noser, et al. Molecules. 2021 Sep;26(17):5332. PMC8434356, F11
Candidate Homo sapiens genes, from OCR of the figure and alias matching: BAX, BCL2, MTOR, TP53

Caption: Schematic diagram of the signaling pathways involved in compounds 11 and 20 induced mitochondria-associated hexokinase mediated apoptosis.
